Nav1.5 voltage-gated sodium channel complex, SCN1B-SCN4B variant
Organism: Homo sapiens
Complex Portal accession: CPX-8670
Assembly: Heterotrimer

Voltage-gated sodium (Nav) channel required for the initiation and transmission of electrical impulses and carries Na+ inward across an excitable membrane. SNCA5 channels are found primarily in the heart. Rapid depolarization of the cardiac cell membrane results in the fast (within tenths of a microsecond) opening of Nav1.5 channels triggering the excitation-contraction coupling. The complex also helps determine the duration of the action potential, since some Nav1.5 channels may re-open during the plateau phase, generating a persistent, late inward current.

Properties: The heterotrimeric channel consists of a single pore-forming alpha subunit, a non-covalently linked beta1 or beta3 subunit, and a covalently disulfide-linked beta2 or beta4 subunit. The alpha-subunit has 24 transmembrane segments organized into four domains, each of which contains 6 segments (S1−S6). The first four segments (S1−S4) of each domain form the voltage-sensor domain, and S5, S6 and the pore-loop between them form the central pore through which Na+ ions travel down their electrochemical gradient..The intracellular ends of the four pore-lining S6 helices form an activation gate at the intracellular surface of the membrane whilst the loop connecting domains III and IV forms an inactivation gate.

Gene Ontology: voltage-gated sodium channel complex (GO:0001518); voltage-gated sodium channel activity (GO:0005248); membrane depolarization during action potential (GO:0086010)

Components:
SCN1B (Sodium channel regulatory subunit beta-1, UniProt Q07699), 1 copy
SCN5A (Sodium channel protein type 5 subunit alpha, UniProt Q14524), 1 copy
SCN4B (Sodium channel regulatory subunit beta-4, UniProt Q8IWT1), 1 copy

Disease: A bundle branch block refers to a defect of the heart's electrical conduction system in which the bundle branch may cease to conduct electrical impulses appropriately. This results in altered pathways for ventricular depolarization. Since the electrical impulse can no longer use the preferred pathway across the bundle branch, it may move instead through muscle fibers in a way that both slows the electrical movement and changes the directional propagation of the impulses. As a result, there is a loss of ventricular synchrony, ventricular depolarization is prolonged, and there may be a corresponding drop in cardiac output. When heart failure is present, a specialized pacemaker may be used to resynchronize the ventricles [EFO:0004138]; An autosomal dominant condition caused by mutation(s) in the SCN5A gene, encoding sodium channel protein type 5 subunit alpha. It is characterized by a prolonged QT interval that may result in torsade de pointes, ventricular fibrillation and/or sudden cardiac death [MONDO:0011377]; A genetically heterogeneous condition characterized by complete or incomplete right bundle branch block accompanied by ST elevation in leads V1-V3. There is a high incidence of ventricular arrhythmia that may result in sudden death [MONDO:0015263].; A constellation of signs and symptoms which may include syncope, fatigue, dizziness, and alternating periods of bradycardia and atrial tachycardia, which is caused by sinoatrial node dysfunction. [MONDO:0001823].; A rare, genetic, cardiac rhythm disease characterized by ventricular fibrillation in the absence of any structural or functional heart disease, or known repolarization abnormalities. The presence of J waves is associated with a higher risk of nocturnal ventricular fibrillation events and a higher risk of recurrence [MONDO:0100234].; A genetic form of heart disease that occurs when heart (cardiac) muscle becomes thin and weakened in at least one chamber of the heart, causing the open area of the chamber to become enlarged (dilated). As a result, the heart is unable to pump blood as efficiently as usual. To compensate, the heart attempts to increase the amount of blood being pumped through the heart, leading to further thinning and weakening of the cardiac muscle. Over time, this condition results in heart failure [MONDO:0016333].
Rhea reactions: RHEA:34963
Reactome: R-HSA-443632
Evidence: biological system reconstruction evidence based on paralogy evidence used in manual assertion (ECO:0005546)
References: PMID 22473783, PMID 22992729, PMID 30190309, PMID 20398673